fatty acid (Saccharomyces cerevisiae): relations recorded in KEGG
These relations were computed from reaction records, so a cited paper may support only one of the underlying steps.

fatty acid is produced from 1,2-diacyl-sn-glycero-3-phosphocholine(1+); 1-O-acyl-sn-glycero-3-phosphocholine(1+); 1-acyl-sn-glycero-3-phosphoethanolamine; 2-acyl-sn-glycero-3-phosphocholine(1+); 2-acyl-sn-glycero-3-phosphoethanolamine; Lecithin; cardiolipin; phosphatidylethanolamine.
fatty acid is used to produce 2-hydroxy fatty acid; aldehyde.